Relations of Homo sapiens EDEM2 in Comparative Toxicogenomics Database, through Pathway Commons
Gene-to-gene relations here were derived automatically, often by joining two papers through a shared chemical. They need not mean that one gene acts on the other.

EDEM2 has its expression controlled by INS [PMID 28628672].
EDEM2 is affected by 3-isobutyl-1-methyl-7H-xanthine [PMID 28628672]; Aflatoxin B2 alpha [PMID 30157460]; Lactic Acid [PMID 30851411]; Resveratrol [PMID 23557933]; aflatoxin B1 [PMID 30157460]; all-trans-retinoic acid [PMID 33167477]; benzo[a]pyrene [PMID 27901495, 30157460]; benzo[e]pyrene [PMID 30157460]; bisphenol A [PMID 21786754, 28628672, 30903817, 31601247]; bisphenol F [PMID 28628672]; cyclosporin A [PMID 20106945, 25562108, 27989131]; dexamethasone [PMID 28628672]; fulvestrant [PMID 31601247]; indometacin [PMID 28628672]; methapyrilene [PMID 30157460]; sunitinib [PMID 31533062]; tunicamycin [PMID 22378314]; valproic acid [PMID 19101580, 23179753, 27188386, 28001369, 29154799].